Sophoradiol
KEGG compound C19733
Also called: Olean-12-ene-3beta,22beta-diol

Properties:
Formula: C30H50O2
Exact mass: 442.3811
Mol weight: 442.72

Reactions:
Sophoradiol + [Reduced NADPH---hemoprotein reductase] + Oxygen <=> Soyasapogenol B + [Oxidized NADPH---hemoprotein reductase] + H2O (R09605, EC 1.14.14.134)

Cross-references:
CAS: 6822-47-5
PubChem: 135626200
